Poly(ADP-ribose) glycohydrolase (gene PARG, UniProt O02776, BMDBP00135)

Organism: Bos taurus
Type: enzyme
EC: 3.2.1.143
General function: Involved in poly(ADP-ribose) glycohydrolase activity
Specific function: Poly(ADP-ribose) synthesized after DNA damage is only present transiently and is rapidly degraded by poly(ADP-ribose) glycohydrolase. PARG acts both as an endo- and exoglycosidase, releasing PAR of different length as well as ADP-ribose monomers. Required for retinoid acid-dependent gene transactivation, probably by dePARsylating histone demethylase KDM4D, allowing chromatin derepression at RAR-dependent gene promoters. Involved in the synthesis of ATP in the nucleus, together with PARP1, NMNAT1 and NUDT5. Nuclear ATP generation is required for extensive chromatin remodeling events that are energy-consuming.

Associated metabolites
D-Ribose; Adenosine diphosphate ribose; ADP